MRPS7: innate immunity interactions
Curated in InnateDB. Organism: Homo sapiens.

- RNF2 (RING1B) physically associates with MRPS7 (physical association). coimmunoprecipitation, epithelial cell, prostate gland, PMID 24457600